Organism: Methanococcoides burtonii (strain DSM 6242 / NBRC 107633 / OCM 468 / ACE-M)

Sub-pathway: (S)-tetrahydrodipicolinate from L-aspartate
Step 3 of 4: 4-hydroxy-tetrahydrodipicolinate synthase, gene dapA (Mbur_0147), UniProt Q12ZG2, EC 4.3.3.7
  L-aspartate 4-semialdehyde + pyruvate = (2S,4S)-4-hydroxy-2,3,4,5-tetrahydrodipicolinate + H2O + H(+) [RHEA:34171]
  Location: Cytoplasm
  Function: Catalyzes the condensation of (S)-aspartate-beta-semialdehyde [(S)-ASA] and pyruvate to 4-hydroxy-tetrahydrodipicolinate (HTPA).
  Evidence for the pathway: by sequence model
Step 4 of 4: 4-hydroxy-tetrahydrodipicolinate reductase, gene dapB (Mbur_0148), UniProt Q12ZG1, EC 1.17.1.8
  (S)-2,3,4,5-tetrahydrodipicolinate + NAD(+) + H2O = (2S,4S)-4-hydroxy-2,3,4,5-tetrahydrodipicolinate + NADH + H(+) [RHEA:35323]
  (S)-2,3,4,5-tetrahydrodipicolinate + NADP(+) + H2O = (2S,4S)-4-hydroxy-2,3,4,5-tetrahydrodipicolinate + NADPH + H(+) [RHEA:35331]
  Location: Cytoplasm
  Evidence for the pathway: by sequence model

Pathway: L-lysine biosynthesis via DAP pathway (amino-acid biosynthesis) in Methanococcoides burtonii (strain DSM 6242 / NBRC 107633 / OCM 468 / ACE-M).
